A drug group

Class:
  Antibacterial
  DG01197  Tetracycline antibiotic

Name of this drug group: Tetracycline
KEGG drug group DG00005

Members:
  D00201  Tetracycline (JAN/USP/INN)
  D02122  Tetracycline hydrochloride (JP18/USP)  <JP/US>
  D06098  Tetracycline metaphosphate (JAN)

Comment:
  ATC code: A01AB13 D06AA04 J01AA07 S01AA09 S02AA08 S03AA02
